RSK-1
Homo sapiens, Phospho.ELM

Substrates and sites (7):
- PPP1R3A (protein phosphatase 1 regulatory subunit 3A): S48 SPQPSRRGSDSSEDIYLDTPS; PMID 2152882
- IRS1 (insulin receptor substrate 1): S1101 DPQGCRRRHSSETFSSTPSAT; PMID 17709744
- CEBPB (CCAAT enhancer binding protein beta): T266 PSQVKSKAKKTVDKHSDEYKI; PMID 10635333
- NFKBIB (NFKB inhibitor beta): S19 KAADADEWCDSGLGSLGPDAA; S23 ADEWCDSGLGSLGPDAAAPGG; PMID 16822942
- ETV1 (ETS variant transcription factor 1): S191 PMDHRFRRQLSEPCNSFPPLP; S216 EGRPMYQRQMSEPNIPFPPQG; S334 REGPTYQRRGSLQLWQFLVAL; PMID 12213813
- ESR2 (estrogen receptor 2): S165 YASGYHYGVWSCEGCKAFFKR; PMID 9528769
- BAD (BCL2 associated agonist of cell death): S75 GAVEIRSRHSSYPAGTEDDEG; S118 QRYGRELRRMSDEFVDSFKKG; PMID 10837486
